MNXR169935: gallate 1-beta-glucosyltransferase

Reaction: UDP + 1-O-(4-hydroxy-3-methoxybenzoyl)-beta-D-glucose = UDP-alpha-D-glucose + vanillate
Mass and charge balanced.
Compounds:
- UDP (MNXM1102128; chebi:58223), C9H11N2O12P2, charge -3, SMILES O=C1C=CN([C@@H]2O[C@H](COP(=O)([O-])OP(=O)([O-])[O-])[C@@H](O)[C@H]2O)C(=O)N1
- 1-O-(4-hydroxy-3-methoxybenzoyl)-beta-D-glucose (MNXM97184; chebi:71512), C14H18O9, charge 0, SMILES COC1=C(O)C=CC(C(=O)O[C@@H]2O[C@H](CO)[C@@H](O)[C@H](O)[C@H]2O)=C1
- UDP-alpha-D-glucose (MNXM1364019; chebi:58885), C15H22N2O17P2, charge -2, SMILES O=C1C=CN([C@@H]2O[C@H](COP(=O)([O-])OP(=O)([O-])O[C@H]3O[C@H](CO)[C@@H](O)[C@H](O)[C@H]3O)[C@@H](O)[C@H]2O)C(=O)N1
- vanillate (MNXM982; chebi:16632), C8H7O4, charge -1, SMILES COC1=C(O)C=CC(C(=O)[O-])=C1
EC numbers: 2.4.1.136 (gallate 1-beta-glucosyltransferase)

The same reaction in each source database:
- Rhea 52840: vanillate + UDP-alpha-D-glucose = 1-O-(4-hydroxy-3-methoxybenzoyl)-beta-D-glucose + UDP
